Relations of Homo sapiens H2BC11 in Comparative Toxicogenomics Database, through Pathway Commons

H2BC11 is affected by Lactic Acid [PMID 30851411]; Licochalcone B [PMID 33647349]; N(alpha)-methyl-L-tryptophan [PMID 31054353]; N-Nitrosopyrrolidine [PMID 32234424]; acrolein [PMID 32699268]; aflatoxin B1 [PMID 27153756]; alpha-pinene [PMID 32699268]; aristolochic acid A [PMID 33212167]; benzo[a]pyrene [PMID 20064835, 22228805, 27901495, 33044785]; benzo[a]pyrene diol epoxide I [PMID 17944540, 20382639]; berberine [PMID 27311644]; birabresib [PMID 27388964]; bisphenol A [PMID 16029874, 29275510]; cisplatin [PMID 27392435]; copper(II) sulfate [PMID 19549813]; dioxygen [PMID 26516004]; doxorubicin [PMID 29385562, 29803840]; ethanol [PMID 23378141]; folic acid [PMID 23378141]; iron dichloride [PMID 35984750]; ivermectin [PMID 32959892]; leflunomide [PMID 28988120]; obeticholic acid [PMID 27939613]; ozone [PMID 32699268]; paracetamol [PMID 21420995, 29067470].
H2BC11 is affected by perfluorooctanoic acid [PMID 26879310]; poly(amido amine) [PMID 23806026]; silicon dioxide [PMID 23806026, 25351596]; sodium arsenite [PMID 24516582, 25266719, 28595984, 34032870]; sodium dodecyl sulfate [PMID 31734321]; trichostatin A [PMID 28542535]; volatile organic compound [PMID 32699268].